Ortholog: eukaryotic translation initiation factor 2-alpha kinase 4
KEGG ortholog K16196
Symbol: EIF2AK4, GCN2
EC: 2.7.11.1

Pathways:
* Autophagy - yeast (map04138)
* Autophagy - animal (map04140)
* Integrated stress response (ISR) signaling pathway (map04156)

Diseases:
* Pulmonary arterial hypertension (H01621)
* Pulmonary veno-occlusive disease (H01866)

Functional classification:
* KEGG Orthology (KO) > Brite Hierarchies > Protein families: metabolism > Protein kinases
* Enzymes > 2. Transferases > 2.7  Transferring phosphorus-containing groups > 2.7.11  Protein-serine/threonine kinases > 2.7.11.1  non-specific serine/threonine protein kinase
* Protein kinases > Serine/threonine kinases: Other > PEK family [OT]

Genes in model organisms:
* Homo sapiens (human): EIF2AK4
* Mus musculus (house mouse): Eif2ak4
* Drosophila melanogaster (fruit fly): Gcn2
* Caenorhabditis elegans (nematode): gcn-2
* Saccharomyces cerevisiae (budding yeast): GCN2
* Arabidopsis thaliana (thale cress): GCN2
* Rattus norvegicus (rat): Eif2ak4
* Danio rerio (zebrafish): eif2ak4
* Schizosaccharomyces pombe (fission yeast): gcn2
* Oryza sativa japonica (Japanese rice): 4336257

Cross-references:
* GO: 0004694

References:
* Berlanga JJ et al. Characterization of a mammalian homolog of the GCN2 eukaryotic initiation factor 2alpha kinase. Eur J Biochem 265:754-62 (1999) doi:10.1046/j.1432-1327.1999.00780.x
* Roobol A et al. p58IPK is an inhibitor of the eIF2alpha kinase GCN2 and its localization and expression underpin protein synthesis and ER processing capacity. Biochem J 465:213-25 (2015) doi:10.1042/BJ20140852
